Curated chemical-gene interactions, Comparative Toxicogenomics Database
Organism: Bos taurus

Interactions in context:
- the compound inhibits the reaction [OXT protein results in increased secretion of Dinoprost] (PMID 16797624)

Compound: 13beta-methyl 19-nor-steroid (MeSH C422565)
